Decrease, Adenosine triphosphate pool leads to Decreased Na/K ATPase activity
Key event relationship 2786, AOP-Wiki
Upstream event: Decrease, Adenosine triphosphate pool
Downstream event: Decreased Na/K ATPase activity

Part of:
- Uncoupling of oxidative phosphorylation leading to growth inhibition via decreased Na-K ATPase activity (AOP 266)